# Lethal(2) giant larvae protein homolog 2 (gene LLGL2, UniProt Q6P1M3, HMDBP07768, locus 17q25.1); also called HGL

Organism: Homo sapiens
Location: Cytoplasm
General function: Involved in protein binding
Specific function: Part of a complex with GPSM2/LGN, PRKCI/aPKC and PARD6B/Par-6, which may ensure the correct organization and orientation of bipolar spindles for normal cell division. This complex plays roles in the initial phase of the establishment of epithelial cell polarity
Domains: WD40 (PF00400), LLGL (PF08366)

## Associated metabolites
Calcium

## References
PMID 15489334, PMID 18669648, PMID 16625196, PMID 12725730, PMID 15632202